MNXR184694: reaction in the MetaNetX namespace

Reaction: 11-oxo-beta-amyrin (MNXM1371460) + Flavin (MNXM729101) + 2 H2O (WATER) = 11alpha-hydroxy-beta-amyrin (MNXM1371462) + Reduced flavin (MNXM728242) + O2 (MNXM735438)
Not balanced or not checked.

The same reaction in each source database:
- ModelSEED rxn42595: O2 + Reduced flavin + 11alpha-Hydroxy-beta-amyrin = 2 H2O + H+ + Flavin + 11-Oxo-beta-amyrin
